MNXR187814: reaction in the MetaNetX namespace

Reaction: 2 FADH2 (MNXM1105762) + 3 H(+) (MNXM1) + 2,4,6-trichlorophenol (MNXM4958) + O2 (MNXM735438) = 2 FAD (MNXM1364149) + 2,6-dichlorohydroquinone (MNXM2466) + chloride (MNXM735978) + H2O (WATER)
Mass and charge balanced.
Compounds:
- FADH2 (MNXM1105762; chebi:58307), C27H33N9O15P2, charge -2, SMILES CC1=CC2=C(C=C1C)N(C[C@H](O)[C@H](O)[C@H](O)COP(=O)([O-])OP(=O)([O-])OC[C@H]1O[C@@H](N3C=NC4=C3N=CN=C4N)[C@H](O)[C@@H]1O)C1=C(N2)C(=O)NC(=O)N1
- H(+) (MNXM1; mnx:PROTON), H, charge 1, SMILES [H+]
- 2,4,6-trichlorophenol (MNXM4958; chebi:140426), C6H2Cl3O, charge -1, SMILES [O-]C1=C(Cl)C=C(Cl)C=C1Cl
- O2 (MNXM735438; chebi:15379), O2, charge 0, SMILES O=O
- FAD (MNXM1364149; chebi:57692), C27H33N9O15P2, charge 0, SMILES CC1=CC2=C(C=C1C)N(C[C@H](O)[C@H](O)[C@H](O)COP(=O)(O)OP(=O)(O)OC[C@H]1O[C@@H](N3C=NC4=C3N=CN=C4N)[C@H](O)[C@@H]1O)C1=NC(=O)NC(=O)C1=N2
- 2,6-dichlorohydroquinone (MNXM2466; chebi:141024), C6H3Cl2O2, charge -1, SMILES [O-]C1=C(Cl)C=C(O)C=C1Cl
- chloride (MNXM735978; chebi:17996), Cl, charge -1, SMILES [Cl-]
- H2O (WATER; mnx:WATER), H2O, charge 0, SMILES [H]O[H]

The same reaction in each source database:
- ModelSEED rxn48105: O2 + 2 FADH2 + 2,4,6-Trichlorophenol = H2O + 2 FAD + H+ + Cl- + 2,6-Dichlorohydroquinone
